A mathematical model

Compartments: intestine lumen ; intestine tissue ; liver extracellular ; liver intracellular ; plasma ; kidney proximal tubule tissue ; kidney proximal tubule lumen ; kidney rest of kidney tissue ; kidney rest of kidney lumen ; adipose ; restbody ; feces (size 1) ; urine (size 1) ; menstrual plasma (size 1)

Species
- amount of chemical in intestinal lumen [intestine lumen]: symbol AIntestine_lumen; initial 0
- amount of chemical in intestinal tissue [intestine tissue]: symbol AIntestine_tissue; initial 0
- amount of chemical in liver extracellular [liver extracellular]: symbol ALiver_extracellular; initial 0
- amount of chemical in liver intracellular [liver intracellular]: symbol ALiver_intracellular; initial 0
- amount of chemical in plasma [plasma]: symbol APlasma; initial 0
- amount of chemical in kidney tubule tissue [kidney proximal tubule tissue]: symbol AKidney_proximal_tubule_tissue; initial 0
- amount of chemical in kidney tubule lumen [kidney proximal tubule lumen]: symbol AKidney_proximal_tubule_lumen; initial 0
- amount of chemical in rest kidney tissue [kidney rest of kidney tissue]: symbol AKidney_rest_tissue; initial 0
- amount of chemical in rest kidney lumen [kidney rest of kidney lumen]: symbol AKidney_rest_lumen; initial 0
- amount of chemical in adipose [adipose]: symbol AAdipose; initial 0
- amount of chemical in restbody [restbody]: symbol ARest; initial 0
- cumulative amount of chemical in feces [feces]: symbol AFeces; initial 0
- cumulative amount of chemical in urine [urine]: symbol AUrine; initial 0
- cumulative amount of chemical in menstrual plasma [menstrual plasma]: symbol AMenstrual; initial 0

Reactions
1. J1_: amount of chemical in intestinal lumen [intestine lumen] <=> amount of chemical in intestinal tissue [intestine tissue]
   rate = kabs * AIntestine_lumen / VIntestine_lumen + VmaxOATP2B1 / (Km_OATP2B1 + AIntestine_lumen / VIntestine_lumen) * AIntestine_lumen / VIntestine_lumen
2. J2_: amount of chemical in intestinal tissue [intestine tissue] <=> amount of chemical in liver extracellular [liver extracellular]
   rate = QIntestine * AIntestine_tissue / VIntestine_tissue / PIntestine
3. J3_: amount of chemical in liver extracellular [liver extracellular] <=> amount of chemical in liver intracellular [liver intracellular]
   rate = Vmax_OATP1B1 / (Km_OATP1B1 + ALiver_extracellular / VLiver_extracellular * fup) * ALiver_extracellular / VLiver_extracellular * fup + Vmax_OATP1B3 / (Km_OATP1B3 + ALiver_extracellular / VLiver_extracellular * fup) * ALiver_extracellular / VLiver_extracellular * fup
4. J4_: amount of chemical in liver intracellular [liver intracellular] <=> amount of chemical in intestinal lumen [intestine lumen]
   rate = Vmax_BSEP / (Km_BSEP + ALiver_intracellular / VLiver_intracellular * fu_Liver_intracellular) * ALiver_intracellular / VLiver_intracellular * fu_Liver_intracellular
5. J5_: amount of chemical in liver extracellular [liver extracellular] <=> amount of chemical in plasma [plasma]
   rate = (QIntestine + QLiver) * ALiver_extracellular / VLiver_extracellular / PLiver
6. J6_: amount of chemical in plasma [plasma] <=> amount of chemical in liver extracellular [liver extracellular]
   rate = QLiver * APlasma / VPlasma
7. J7_: amount of chemical in plasma [plasma] <=> amount of chemical in intestinal tissue [intestine tissue]
   rate = QIntestine * APlasma / VPlasma
8. J8_: amount of chemical in plasma [plasma] <=> amount of chemical in kidney tubule tissue [kidney proximal tubule tissue]
   rate = QKidney * APlasma / VPlasma
9. J9_: amount of chemical in plasma [plasma] <=> amount of chemical in adipose [adipose]
   rate = QAdipose * APlasma / VPlasma
10. J10_: amount of chemical in plasma [plasma] <=> amount of chemical in restbody [restbody]
   rate = QRest * APlasma / VPlasma
11. J11_: amount of chemical in plasma [plasma] <=> amount of chemical in kidney tubule lumen [kidney proximal tubule lumen]
   rate = GFR * APlasma / VPlasma * fup
12. J12_: amount of chemical in adipose [adipose] <=> amount of chemical in plasma [plasma]
   rate = QAdipose * AAdipose / VAdipose / PAdipose
13. J13_: amount of chemical in restbody [restbody] <=> amount of chemical in plasma [plasma]
   rate = QRest * ARest / VRest / PRest
14. J14_: amount of chemical in rest kidney tissue [kidney rest of kidney tissue] <=> amount of chemical in plasma [plasma]
   rate = QKidney * AKidney_rest_tissue / VKidney_rest_tissue / PKidney
15. J15_: amount of chemical in kidney tubule tissue [kidney proximal tubule tissue] <=> amount of chemical in rest kidney tissue [kidney rest of kidney tissue]
   rate = QKidney * AKidney_proximal_tubule_tissue / VKidney_proximal_tubule_tissue
16. J16_: amount of chemical in kidney tubule lumen [kidney proximal tubule lumen] <=> amount of chemical in rest kidney lumen [kidney rest of kidney lumen]
   rate = QTubule * AKidney_proximal_tubule_lumen / VKidney_proximal_tubule_lumen
17. J17_: amount of chemical in kidney tubule lumen [kidney proximal tubule lumen] <=> amount of chemical in kidney tubule tissue [kidney proximal tubule tissue]
   rate = Vmax_OAT4 / (Km_OAT4 + AKidney_proximal_tubule_lumen / VKidney_proximal_tubule_lumen * fu_Kidney_proximal_tubule) * AKidney_proximal_tubule_lumen / VKidney_proximal_tubule_lumen * fu_Kidney_proximal_tubule
18. J18_: amount of chemical in intestinal lumen [intestine lumen] <=> cumulative amount of chemical in feces [feces]
   rate = kfe * AIntestine_lumen
19. J19_: amount of chemical in rest kidney lumen [kidney rest of kidney lumen] <=> cumulative amount of chemical in urine [urine]
   rate = QUrine * AKidney_rest_lumen / VKidney_rest_lumen
20. J20_: amount of chemical in plasma [plasma] <=> cumulative amount of chemical in menstrual plasma [menstrual plasma]
   rate = CL_menses * APlasma / VPlasma

Rules and equations
- Intestine_lumen = VIntestine_lumen
- Intestine_tissue = VIntestine_tissue
- Liver_extracellular = VLiver_extracellular
- Liver_intracellular = VLiver_intracellular
- Plasma = VPlasma
- Kidney_proximal_tubule_tissue = VKidney_proximal_tubule_tissue
- Kidney_proximal_tubule_lumen = VKidney_proximal_tubule_lumen
- Kidney_rest_tissue = VKidney_rest_tissue
- Kidney_rest_lumen = VKidney_rest_lumen
- Adipose = VAdipose
- Rest = VRest
- VIntestine_lumen = VIntestine_lumenc * BW
- VIntestine_tissue = VIntestine_tissuec * BW
- VLiver_extracellular = VLiver * (1 - 0.573)
- VLiver_intracellular = VLiver * 0.573
- VPlasma = VBloodc * (1 - HCT) * BW
- VKidney_proximal_tubule_tissue = 0.398 * VKidney * (0.137 * (1 - HCT) + 0.46)
- VKidney_proximal_tubule_lumen = 0.398 * VKidney * 0.403
- VKidney_rest_tissue = VKidney - VKidney_proximal_tubule_tissue - VKidney_proximal_tubule_lumen - VKidney_rest_lumen
- VKidney_rest_lumen = (VKidney - 0.398 * VKidney) * 0.283
- VAdipose = VAdiposec * BW / 0.9 + MAc / 0.9
- VRest = 0.94 * BW - (VIntestine_tissue + VLiver + VKidney + VAdipose + VPlasma)
- BW = 80.126
- QC = 5388.26
- HCT = 0.427
- QIntestine = QIntestinec / 0.96 * QC
- QIntestinec = VIntestine_tissuec / 0.014 * 0.144
- VKidney = VKidneyc * BW
- VKidneyc = 0.00421
- QKidney = QKidneyc / 0.96 * QC
- QKidneyc = VKidneyc / 0.00421 * 0.196
- VAdiposec = 0.96 - VAdrenalc - VBonec - VBonenonperfusedc - VBrainc - VBreastc - VHeartc - VMarrowc - VMusclec - VGonadc - VPancreasc - VSkinc - VSpleenc - VThyroidc - VUrinarytractc - VKidneyc - VLungc - VIntestine_tissuec - VStomachc - VLiverc - VBloodc
- MAc = 2.398
- VAdrenalc = 0.0002
- VBonec = 0.032
- VBonenonperfusedc = 0.095 - VBonec
- VBrainc = 1.45 / BW
- VBreastc = 0.000342
- VHeartc = 0.0045
- VMarrowc = 0.047
- VMusclec = 0.39
- VGonadc = 0.001
- VPancreasc = 0.00192
- VSkinc = 0.0488
- VSpleenc = 0.0021
- VThyroidc = 0.000274
- VUrinarytractc = 0.00104
- VLungc = 0.0068
- VStomachc = 0.0021
- VBloodc = 0.0761
- QAdipose = QAdiposec / 0.96 * QC
- QAdiposec = VAdiposec / 0.2 * 0.052
- VLiver = VLiverc * BW
- QRest = QC - (QAdipose + QIntestine + QKidney + QLiver)
- QLiver = QLiverc / 0.96 * QC
- QLiverc = VLiverc / 0.0247 * 0.065
- kabs = 0.694
- VmaxOATP2B1 = VmaxOATP2B1c * VIntestine_lumen
- VmaxOATP2B1c = 228035946
- Km_OATP2B1 = 61563.9
- Vmax_OATP1B1 = Vmax_OATP1B1c * VLiver_extracellular
- Vmax_OATP1B1c = 4.12314e+09
- Vmax_OATP1B3 = Vmax_OATP1B3c * VLiver_extracellular
- Vmax_OATP1B3c = 402140177
- Vmax_OAT4 = Vmax_OAT4c * VKidney_proximal_tubule_tissue
- Km_OAT4 = 19461.3
- Vmax_BSEP = Vmax_BSEPc * VLiver_intracellular
- CL_menses = 0
- GFR = 182.591
- QUrine = 0.022 * BW
- QTubule = 0.36 * GFR
- SAlb = 45.1534
- fup = 1 / (1 + 41071.3 * SAlb * 0.001 / (1 - SAlb * 10^(-3) - 0.031) + 173.453 * 0.031 / (1 - SAlb * 0.001 - 0.031))
- R_L_ec = SAlb / 1.2e-06
- fu_Liver_intracellular = R_L_ec * fup / (1 + (R_L_ec - 1) * fup)
- R_PTL = SAlb / 0.0144
- fu_Kidney_proximal_tubule = R_PTL * fup / (1 + (R_PTL - 1) * fup)

Parameters
VIntestine_lumenc (volume fraction of intestine lumen) = 0.038 dimensionless; VIntestine_tissuec (volume fraction of intestine tissue) = 0.014 dimensionless; VLiverc (volume fraction of liver) = 0.0248 dimensionless; PIntestine (Partition coefficient plasma / intestine tissue) = 0.0343173 dimensionless; PKidney (Partition coefficient plasma / kidney) = 0.0849402 dimensionless; PLiver (Partition coefficient plasma / liver) = 0.0717292 dimensionless; PAdipose (Partition coefficient plasma / adipose) = 0.0934127 dimensionless; PRest (Partition coefficient plasma / Restbody) = 0.0410172 dimensionless; Km_OATP1B1 (Michaelis_Menten constant) = 21800.8 10^-6 gram litre^-1; Km_OATP1B3 (Michaelis_Menten constant) = 37932.9 10^-6 gram litre^-1; Vmax_OAT4c (Limiting rate of OAT4 relativized by kidney proximal tubule) = 1.37566e+10 10^-6 gram 8.64*10^4 second^-1 litre^-1; Vmax_BSEPc (Limiting rate of BSEP relativized by liver intracellular) = 4.85355e+07 10^-6 gram 8.64*10^4 second^-1 litre^-1
Km_BSEP (Michaelis-Menten constant) = 6790.75 10^-6 gram litre^-1; kfe (fecal excretion) = 3.36 8.64*10^4 second^-1

This is PBK_PFOA (SBML model, repository jackmkos/PARC_PFOA_NG-PBK).